Schematic presentation of signaling pathways and their downstream targets that are affected by a feedback loop between hBVR and PKCD
The Human Biliverdin Reductase-based Peptide Fragments and Biliverdin Regulate Protein Kinase Cδ Activity. Tihomir Miralem, et al. J Biol Chem. 2012 Jul 13;287(29):24698-24712. PMC3397897, F8

Schematic presentation of signaling pathways and their downstream targets that are affected by a feedback loop between hBVR and PKCδ. The pleiotropic PKCδ and hBVR are activated by oxidative stress-mediating agents. The outcome of their activation for the most part has opposing effects on apoptosis/cell death and cell survival. The reductase activity of hBVR is directly linked to its phosphorylation and is the only mechanism for reduction of biliverdin, the product of heme oxidation, to bilirubin, the free radical quencher (). Heme oxidation by the heme oxygenase enzymes is regulated by BVR through two distinct mechanisms, AP-1 activation for HO-1 and blockade of HO-2 turnover (, ). Oxidative stress-activated PKCδ participation in the multistep apoptosis pathway involves activation by tyrosine kinases (, ), including c-Abl, translocation of both PKCδ and c-Abl to the mitochondria (, ) leading to cytochrome c release, and subsequent activation of caspase-9 leading to caspase-3 cleavage and activation (, ). PKCδ transport to mitochondria is essential for apoptosis (). Caspase 3 generates the pro-apoptosis catalytic fragment of PKC-δ that translocates to the nucleus where it phosphorylates and inactivates DNA-dependent protein kinase (DNA-PK ()). hBVR activation of PKCδ enhances the pro-apoptotic activity of PKCδ by removing the inhibitory biliverdin, concomitantly generating anti-apoptotic bilirubin. Activation of hBVR by PKCδ increases cellular levels of the biliverdin generating enzymes HO-1 and HO-2. PKCδ and hBVR transactivation mediates a varied list of functions that are associated with their role in cell signaling, including transcriptional regulation (, , , –) and immunological response (, ). hBVR and PKCδ activities are linked in the PKCδ ERK1/2 signaling pathway in which the reductase is the scaffold for ERK1/2/PKCδ interaction ().

Possible Homo sapiens genes, matched automatically to the figure's text: TNF, PC, FOS
